MNXR180415: (16:3) Desaturase

Reaction: NADH (MNXM10) + hexadecadienoate (MNXM156531) + O2 (MNXM735438) = hexadecatrienoate (MNXM56349) + NAD(+) (MNXM8) + 2 H2O (WATER)
Not balanced or not checked.
Compounds:
- NADH (MNXM10; chebi:57945), C21H27N7O14P2, charge -2, SMILES NC(=O)C1=CN([C@@H]2O[C@H](COP(=O)([O-])OP(=O)([O-])OC[C@H]3O[C@@H](N4C=NC5=C4N=CN=C5N)[C@H](O)[C@@H]3O)[C@@H](O)[C@H]2O)C=CC1
- hexadecadienoate (MNXM156531; chebi:78096), CO2*, charge -1, SMILES [*]C(=O)[O-]
- O2 (MNXM735438; chebi:15379), O2, charge 0, SMILES O=O
- hexadecatrienoate (MNXM56349; chebi:90582), CO2*, charge -1, SMILES [*]C(=O)[O-]
- NAD(+) (MNXM8; chebi:57540), C21H26N7O14P2, charge -1, SMILES NC(=O)C1=CC=C[N+]([C@@H]2O[C@H](COP(=O)([O-])OP(=O)([O-])OC[C@H]3O[C@@H](N4C=NC5=C4N=CN=C5N)[C@H](O)[C@@H]3O)[C@@H](O)[C@H]2O)=C1
- H2O (WATER; mnx:WATER), H2O, charge 0, SMILES [H]O[H]
EC numbers: 1.14.99.-

The same reaction in each source database:
- ModelSEED rxn33903 ((16:3) Desaturase; JM_Cre_186): NADH + O2 + 3 H+ + Hexadecadienoic Acid = 2 H2O + NAD + Hexadecatrienoic Acid
